Kinetic measurements of one enzymatic reaction
Drosophila lebanonensis: alcohol dehydrogenase (EC 1.1.1.1).
  - forward direction; recombinant; pH 9.5, 23.5 °C; concentration(NAD+) 0.0005 M, kcat 0.77 s^-1, kcat/Km(S-(+)-Octan-2-ol) 120 M^-1 s^-1, Km(S-(+)-Octan-2-ol) 0.0064 M, concentration(S-(+)-Octan-2-ol) 5e-05 to 0.1 M

Reaction: NAD+ + S-(+)-Octan-2-ol <-> NADH + H+ + Octan-2-one (SABIO-RK)